L-alanine(out) + chloride(out) + 2 Na(+)(out) = L-alanine(in) + chloride(in) + 2 Na(+)(in)
Rhea reaction RHEA:71311

Left side:
- L-alanine [L-alanine zwitterion] (outside): CHEBI:57972; formula C3H7NO2, charge 0; SMILES C[C@H]([NH3+])C(=O)[O-]
- chloride (outside): CHEBI:17996; formula Cl, charge -1; SMILES [Cl-]
- 2 x Na(+) [sodium(1+)] (outside): CHEBI:29101; formula Na, charge 1; SMILES [Na+]
Right side:
- L-alanine [L-alanine zwitterion] (inside): CHEBI:57972; formula C3H7NO2, charge 0; SMILES C[C@H]([NH3+])C(=O)[O-]
- chloride (inside): CHEBI:17996; formula Cl, charge -1; SMILES [Cl-]
- 2 x Na(+) [sodium(1+)] (inside): CHEBI:29101; formula Na, charge 1; SMILES [Na+]
Reaction SMILES (left to right): C[C@H]([NH3+])C(=O)[O-].[Cl-].[Na+].[Na+]>>C[C@H]([NH3+])C(=O)[O-].[Cl-].[Na+].[Na+]
Status: approved, transport across a membrane, chemically balanced.

Enzymes curated in Swiss-Prot (4 proteins, 3 organisms):
- Homo sapiens (Human): SLC6A14, Sodium- and chloride-dependent neutral and basic amino acid transporter B(0+) (Q9UN76; experimental; PMID:10446133)
- Mus musculus (Mouse): Slc6a18, Sodium-dependent neutral amino acid transporter B(0)AT3 (O88576; experimental; PMID:19478081, PMID:20377526, PMID:26240152); Slc6a14, Sodium- and chloride-dependent neutral and basic amino acid transporter B(0+) (Q9JMA9; by similarity)
- Rattus norvegicus (Rat): Slc6a18, Sodium-dependent neutral amino acid transporter B(0)AT3 (Q62687; by similarity)

Literature: PMID:11306651, PMID:10446133, PMID:11846403
